A human disease entry

[Genes]
* CPT1A (carnitine palmitoyltransferase 1A)
* CPT2 (carnitine palmitoyltransferase 2)
* SLC25A20 (solute carrier family 25 member 20)
* SLC22A5 (solute carrier family 22 member 5)

[Pathways]
* Fatty acid metabolism (hsa01212)
* Thermogenesis (hsa04714)

The disease described above: Disorders of carnitine transport and the carnitine cycle
KEGG disease H02596
Category: Inherited metabolic disorder

Carnitine plays an essential role in the transfer of long-chain fatty acids across the inner mitochondrial membrane. Disorders of carnitine transport and the carnitine cycle are congenital defects of enzymes and transporters included in the process.

[Subgroups]
* Carnitine palmitoyltransferase I deficiency
* Carnitine palmitoyltransferase II deficiency
* Carnitine-acylcarnitine translocase deficiency
* Systemic primary carnitine deficiency

[Classification]
* Human diseases in ICD-11 classification > 05 Endocrine, nutritional or metabolic diseases > Metabolic disorders > Inborn errors of metabolism > 5C52  Inborn errors of lipid metabolism

[Cross-references]
* ICD-11: 5C52.00
* MeSH: C535588 C535589 C536778

[References]
* Longo N et al. Disorders of carnitine transport and the carnitine cycle. Am J Med Genet C Semin Med Genet 142C:77-85 (2006) doi:10.1002/ajmg.c.30087
